# GRIN1-GRIN2B-PRR7 complex

Organism: Homo sapiens
Source: CORUM
Cell line: HEK293 cells
Purification: coimmunoprecipitation
Reference: PMID 27458189

The synaptic component Proline rich 7 (PRR7) accumulates in the nucleus of hippocampal neurons following NMDAR activity. PRR7 inhibits the ubiquitination of c-Jun by E3 ligase SCF (FBW)(7)(FBW7), increases c-Jun-dependent transcriptional activity, and promotes neuronal death (PMID: 27458189).

Subunits (3):
- GRIN1 (glutamate ionotropic receptor NMDA type subunit 1): Glutamate receptor ionotropic, NMDA 1
- GRIN2B (glutamate ionotropic receptor NMDA type subunit 2B): Glutamate receptor ionotropic, NMDA 2B
- PRR7 (proline rich 7, synaptic): Proline-rich protein 7

Functions: NMDA glutamate receptor activity; regulation of synaptic plasticity
Disease: Elevated c-Jun levels result in apoptosis and are evident in neurodegenerative disorders such as Alzheimer's disease and dementia and after global cerebral insults including stroke and epilepsy. NMDA receptor (NMDAR) antagonists block c-Jun upregulation and prevent neuronal cell death following excitotoxic insults (PMID: 27458189).
Drugs: Both memantine and ketamine inhibit NMDARs by occupying the NMDAR's ion channel and occluding current flow. Both drugs are open channel blockers: when the channel is closed, the drugs have little or no ability to enter an unblocked channel or to unbind after blocking the channel. Both drugs exhibit voltage dependence, entering the channel more quickly, leaving the channel more slowly, and inhibiting more effectively as a cell's membrane potential is hyperpolarized (PMID: 25462293).
